Pathway figure: PI3K-Akt signaling pathway regulated by EZP
Paper: Predicting and Exploring the Mechanisms of Erzhi Pill in Prevention and Treatment of Osteoporosis Based on Network Pharmacology and Zebrafish Experiments. Zhiguo Zhong, et al. Drug Des Devel Ther. 2021;15:817-827. PMC7917472, Figure 4
Possible Homo sapiens genes, matched automatically to the figure's text: MTOR, EIF4E, TSC2, RAF1, FRK, BCR, SYK, CD19, RBL2, PTEN, BAD, MEI1, RXRA, NPB, MDM2

Caption: The PI3K-Akt signaling pathway regulated by EZP.
